alterperylenol
Homo sapiens, Comparative Toxicogenomics Database, MeSH C120102

Alterperylenol results in decreased activity of protein:
- TOP2A (PMID 27682608)

Effects on cell and tissue processes:
- [alterperylenol co-treated with Estradiol] results in decreased alkaline phosphatase activity, in Uterus, Cell Line, Tumor (PMID 39358629)
- [alterperylenol co-treated with Estradiol] results in decreased cellular metabolic process, in Uterus, Cell Line, Tumor (PMID 39358629)
